Left side:
- 1-octadecanoyl-sn-glycero-3-phosphoethanolamine [1-stearoyl-sn-glycero-3-phosphoethanolamine zwitterion]: CHEBI:75036; formula C23H48NO7P, charge 0; SMILES CCCCCCCCCCCCCCCCCC(=O)OC[C@@H](O)COP(=O)([O-])OCC[NH3+]
- (9Z)-octadecenoyl-CoA [oleoyl-CoA(4−)]: CHEBI:57387; formula C39H64N7O17P3S, charge -4; SMILES CCCCCCCC/C=C\CCCCCCCC(=O)SCCNC(=O)CCNC(=O)[C@H](O)C(C)(C)COP(=O)([O-])OP(=O)([O-])OC[C@H]1O[C@@H](n2cnc3c(N)ncnc32)[C@H](O)[C@@H]1OP(=O)([O-])[O-]
Right side:
- 1-octadecanoyl-2-(9Z-octadecenoyl)-sn-glycero-3-phosphoethanolamine [1-stearoyl-2-oleoyl-sn-glycero-3-phosphoethanolamine zwitterion]: CHEBI:75038; formula C41H80NO8P, charge 0; SMILES CCCCCCCC/C=C\CCCCCCCC(=O)O[C@H](COC(=O)CCCCCCCCCCCCCCCCC)COP(=O)([O-])OCC[NH3+]
- CoA [coenzyme A(4−)]: CHEBI:57287; formula C21H32N7O16P3S, charge -4; SMILES CC(C)(COP(=O)([O-])OP(=O)([O-])OC[C@H]1O[C@@H](n2cnc3c(N)ncnc32)[C@H](O)[C@@H]1OP(=O)([O-])[O-])[C@@H](O)C(=O)NCCC(=O)NCCS
Reaction SMILES (left to right): CCCCCCCCCCCCCCCCCC(=O)OC[C@@H](O)COP(=O)([O-])OCC[NH3+].CCCCCCCC/C=C\CCCCCCCC(=O)SCCNC(=O)CCNC(=O)[C@H](O)C(C)(C)COP(=O)([O-])OP(=O)([O-])OC[C@H]1O[C@@H](N2C=NC3=C2N=CN=C3N)[C@H](O)[C@@H]1OP(=O)([O-])[O-]>>CCCCCCCC/C=C\CCCCCCCC(=O)O[C@H](COC(=O)CCCCCCCCCCCCCCCCC)COP(=O)([O-])OCC[NH3+].CC(C)(COP(=O)([O-])OP(=O)([O-])OC[C@H]1O[C@@H](N2C=NC3=C2N=CN=C3N)[C@H](O)[C@@H]1OP(=O)([O-])[O-])[C@@H](O)C(=O)NCCC(=O)NCCS
Status: approved, chemically balanced.

Enzymes curated in Swiss-Prot (6 proteins, 4 organisms):
- Mus musculus (Mouse): Mboat1, Membrane-bound glycerophospholipid O-acyltransferase 1 (Q8BH98; physiological direction left-to-right; experimental; PMID:18287005); Mboat2, Membrane-bound glycerophospholipid O-acyltransferase 2 (Q8R3I2; physiological direction left-to-right; experimental; PMID:18287005)
- Gallus gallus (Chicken): mboat2, Membrane-bound glycerophospholipid O-acyltransferase 2 (Q5ZKL6; physiological direction left-to-right; by similarity)
- Homo sapiens (Human): MBOAT1, Membrane-bound glycerophospholipid O-acyltransferase 1 (Q6ZNC8; physiological direction left-to-right; by similarity); MBOAT2, Membrane-bound glycerophospholipid O-acyltransferase 2 (Q6ZWT7; physiological direction left-to-right; by similarity)
- Rattus norvegicus (Rat): Mboat2, Membrane-bound glycerophospholipid O-acyltransferase 2 (Q3T1J2; physiological direction left-to-right; by similarity)

Literature: PMID:18287005

These participants make up RHEA:37523: 1-octadecanoyl-sn-glycero-3-phosphoethanolamine + (9Z)-octadecenoyl-CoA = 1-octadecanoyl-2-(9Z-octadecenoyl)-sn-glycero-3-phosphoethanolamine + CoA
Gene Ontology function: GO:0106262 1-acylglycerophosphoethanolamine O-acyltransferase activity
Specific form of: a 1-acyl-sn-glycero-3-phosphoethanolamine + an acyl-CoA = a 1,2-diacyl-sn-glycero-3-phosphoethanolamine + CoA (RHEA:32995)
